Pathway figure: High-Throughput Sequence Analysis of Turbot (Scophthalmus maximus) Transcriptome Using 454-Pyrosequencing for the Discovery of Antiviral Immune Genes
Paper: High-Throughput Sequence Analysis of Turbot (Scophthalmus maximus) Transcriptome Using 454-Pyrosequencing for the Discovery of Antiviral Immune Genes. Patricia Pereiro, et al. PLoS One. 2012;7(5):e35369. PMC3356354, F9
Automatic matches of the figure's words to Homo sapiens gene names (unchecked): CD19, LYN, SYK, BTK, GRB2, BLNK, BCL10, CD22

Caption: Proteins appearing in the turbot transcriptome are represented in reddish color and absent proteins in grey color. PIR-B: paired-immunoglobulin like receptor-B; CD22: cluster of differentiation antigen 22; CD72: cluster of differentiation antigen 72; BCR: B cell receptor; FcgRIIB: Fc fragment of IgG, low affinity IIb, receptor; LEU13: leukocyte surface antigen LEU-13; CD81: cluster of differentiation antigen 81; CD19: cluster of differentiation antigen 19; CD21: cluster of differentiation antigen 21; SHP1: protein-tyrosine phosphatase-1; LYN: tyrosine-protein kinase Lyn; BCAP: B-cell phosphoinositide 3-kinase adapter protein; SHIP: SH-2-containing Inositol 5' Phosphatase; PI3K: phosphatidylinositol-4,5-bisphosphate 3-kinase; VAV: vav guanine nucleotide exchange factor; SYK: spleen tyrosine kinase; BTK: Bruton agammaglobulinemia tyrosine kinase; BLNK: B-cell linker; GRB2: growth factor receptor-binding protein 2; SOS: son of sevenless; PCL-γ2: phospholipase C gamma 2; PKCβ: protein kinase C beta; AKT: Rac serine/threonine-protein kinase, GSK3β: glycogen synthase kinase 3 beta; Bam32: B-cell adapter molecule of 32 kDa; Rac: Ras-related C3 botulinum toxin substrate 1; Ras: GTPase HRas; RasGRP3: Ras guanyl-releasing protein 3; CARMA1: caspase recruitment domain family, member 11; BCL-10: B cell lymphoma 10; MALT1: mucosa associated lymphoid tissue lymphoma translocation gene; IKKα: inhibitor of nuclear factor kappa-B kinase subunit alpha; IKKβ: inhibitor of nuclear factor kappa-B kinase subunit beta; IKKγ: inhibitor of nuclear factor kappa-B kinase subunit gamma; Raf: Raf proto-oncogene serine/threonine-protein kinase; MEK2: mitogen-activated protein kinase kinase 2; NFAT: nuclear factor of activated T-cells; ERK: extracellular signal-regulated kinase; IκB: NF-kappa-B inhibitor beta; NF-κB: nuclear factor NF-kappa-B; AP1: activator protein-1.
